FANCI: innate immunity interactions
Curated in InnateDB. Organism: Homo sapiens.

- APP physically associates with FANCI (physical association). protein array, PMID 21832049